Organism: Homo sapiens

Receptors in cell-cell communication lists:
- TNFRSF1 A/B: listed by Kirouac 2010

Ligand: lymphotoxin alpha (TNF superfamily, member 1 / TNFSF1 / TNF-beta)